Organism: Homo sapiens

Regulation collected from pathway and interaction resources:
- Binding partners, no direction known: ETF1 [HINT, HPRD, IntAct, Lit-BM-17, SPIKE; PMID 18447585, 33961781, 9712840, 16189514]; GSPT1 [HINT, HPRD; PMID 33961781, 35271311, 9712840]; PABPC1 [ELM, HINT, HPRD, IntAct, LMPID, Lit-BM-17; PMID 14685257, 16554297, 18056425, 20418951, 10358005, 18447585, 23340509, 33961781, 35044719]; UPF1 [HINT, IntAct; PMID 18447585, 33961781]

Intercellular roles and location: intracellular

Target: GSPT2
Identifier: Q8IYD1
Protein name: Eukaryotic peptide chain release factor GTP-binding subunit ERF3B